HSPA4L (heat shock 70kDa protein 4-like)
Signalling relations curated in SPIKE. Organism: Homo sapiens.

Upstream: ATM regulates (effect not stated) HSPA4L by phosphorylation [Matsuoka 2007, PMID 17525332]
Interacts with: ARF6 (Y2H) [PMID 17145710]; DOK2 (Y2H) [PMID 17145710, 17353931]; TIMP2 (Y2H) [PMID 17145710]; TRAF6 (Y2H) [PMID 17145710]; MCC (Y2H) [PMID 17145710]; EIF6 (Y2H) [PMID 17145710]; TCEAL1 (IP) [PMID 17353931]; TUSC2 (Y2H) [PMID 17145710, 17353931]; PRKAB1 (Y2H) [PMID 17145710]; HLA-B (Y2H) [PMID 17145710]; KRT8 (Y2H) [PMID 17145710, 17353931]; TAB1 (Y2H) [PMID 14743216, 17145710]; USF2 (Y2H) [PMID 17145710, 17353931]